TTTY5 (Homo sapiens): relations recorded in Comparative Toxicogenomics Database

TTTY5 is affected by butanal [PMID 30002397]; heptanal [PMID 30002397]; hexanal [PMID 30002397]; nonanal [PMID 30002397]; octanal [PMID 30002397]; pentanal [PMID 30002397]; propanal [PMID 30002397].